Transcription factor: Mcm6 (minichromosome maintenance complex component 6)
Species: Mus musculus
Database: TRRUST v2
Content: regulatory links found by sentence-based text mining and checked by hand

Activated targets (1):
- Cd40 (CD40 antigen): PMID 21538324
